Reaction: [(1->4)-beta-D-glucosyl](n) (MNXM1088770) + phosphate (MNXM9) = [(1->4)-beta-D-glucosyl](n-1) (MNXM1088772) + alpha-D-glucose 1-phosphate (MNXM1364214)
Not balanced or not checked.

The same reaction in each source database:
- Rhea: [(1->4)-beta-D-glucosyl](n) + phosphate = [(1->4)-beta-D-glucosyl](n-1) + alpha-D-glucose 1-phosphate

Names: cellodextrin phosphorylase
EC numbers: 2.4.1.49 (cellodextrin phosphorylase)
Source identifiers: Rhea 23024
MetaNetX MNXR166251
